Reaction: NADH (MNXM10) + D-Lyxono-1,5-lactone (MNXM167567) = D-lyxose (MNXM1368630) + NAD(+) (MNXM8)
Not balanced or not checked.
Compounds:
- NADH (MNXM10; chebi:57945), C21H27N7O14P2, charge -2, SMILES NC(=O)C1=CN([C@@H]2O[C@H](COP(=O)([O-])OP(=O)([O-])OC[C@H]3O[C@@H](N4C=NC5=C4N=CN=C5N)[C@H](O)[C@@H]3O)[C@@H](O)[C@H]2O)C=CC1
- D-Lyxono-1,5-lactone (MNXM167567; sabiorkM:26243)
- D-lyxose (MNXM1368630; chebi:16789), C5H10O5, charge 0, SMILES O=C[C@@H](O)[C@@H](O)[C@H](O)CO
- NAD(+) (MNXM8; chebi:57540), C21H26N7O14P2, charge -1, SMILES NC(=O)C1=CC=C[N+]([C@@H]2O[C@H](COP(=O)([O-])OP(=O)([O-])OC[C@H]3O[C@@H](N4C=NC5=C4N=CN=C5N)[C@H](O)[C@@H]3O)[C@@H](O)[C@H]2O)=C1

The same reaction in each source database:
- SABIO-RK: NAD+ + D-Lyxose = NADH + H+ + D-Lyxono-1,5-lactone

Names: D-threo-aldose 1-dehydrogenase
EC numbers: 1.1.1.122 (D-threo-aldose 1-dehydrogenase)
Source identifiers: SABIO-RK 11179
MetaNetX MNXR144334
